EC 3.2.2.22: rRNA N-glycosylase

Other names: rRNA N-glycosidase
Class: Hydrolases (EC 3.-.-.-) > Glycosylases (EC 3.2.-.-) > Hydrolyzing N-glycosyl compounds (EC 3.2.2.-)
Reaction catalysed:
- Endohydrolysis of the N-glycosidic bond at one specific adenosine on the 28S rRNA
Comments:
- Ricin A-chain and related toxins show this activity.
- Naked rRNA is attacked more slowly than rRNA in intact ribosomes.
- Naked rRNA from Escherichia coli is cleaved at a corresponding position.
Pathways recorded on its proteins:
- Glycan metabolism; pectin degradation; 2-dehydro-3-deoxy-D-gluconate from pectin (1)

Swiss-Prot proteins (88 in 45 organisms):
- Abrus precatorius (Indian licorice) (Glycine abrus): P11140, Q06077, P28590, Q06076, AAG (Q9M6E9)
- Adenia volkensii (Kilyambiti plant): volk38 (Q70US9)
- Arabidopsis thaliana (Mouse-ear cress): PME18 (Q1JPL7)
- Aralia elata (Japanese angelica tree): P83572
- Bacteriophage H30: stxA (P10149)
- Bryonia dioica (Red bryony) (Bryonia cretica subsp. dioica): P33185, P98184
- Cucumis ficifolius (Wild melon) (Cucumis figarei): Q9FRX4
- Cucurbita moschata (Winter crookneck squash) (Cucurbita pepo var. moschata): P84531
- Cucurbita pepo (Vegetable marrow) (Summer squash): P80750
- Dianthus caryophyllus (Carnation) (Clove pink): P24476, P24477
- Drimia maritima (Sea squill) (Charybdis maritima): P84786
- Enterobacteria phage H19B (Bacteriophage H19B): stxA (P08026)
- Escherichia phage 933W (Bacteriophage 933W): stxA2 (P09385)
- Flammulina velutipes (Agaricus velutipes): P83324
- Gynostemma pentaphyllum (Jiaogulan) (Sweet tea vine): Q5F0I3
- Gypsophila vaccaria (Cow soapwort) (Saponaria vaccaria): Q7M1L6, C0HM39
- Hordeum vulgare (Barley): Q00531, RIP30 (P22244), RIP30A (P04399)
- Iris hollandica (Dutch iris) (Iris tingitana x Iris xiphium): P36230
- Luffa acutangula (Ridged gourd) (Cucumis acutangulus): P84530
- Luffa aegyptiaca (Sponge gourd) (Luffa cylindrica): P56568, Q00465, P22851, P84073
- Lyophyllum shimeji (Hon-shimeji) (Tricholoma shimeji): C0HLZ4
- Mirabilis jalapa (Garden four-o'clock): P21326
- Momordica balsamina (Bitter gourd) (Balsam apple): P29339
- Momordica charantia (Bitter gourd) (Balsam pear): P84072, P16094, MAP30 (P24817)
- Momordica cochinchinensis (Spiny bitter cucumber) (Muricia cochinchinensis): P20655
- Phytolacca americana (American pokeweed) (Phytolacca decandra): PAP1 (P10297), PAP2 (Q40772), Q03464, P23339
- Phytolacca dioica (Bella sombra tree) (Phytolacca arborea): P34967, P86144, P85208, P84853, P84854
- Phytolacca heterotepala (Mexican pokeweed): RIP1 (Q6EH50)
- Pleurotus tuber-regium (King tuber oyster mushroom) (Lentinus tuber-regium): P83245
- Polygonatum multiflorum (Solomon's seal) (Convallaria multiflora): RIPm (Q9M654), RIPt (Q9M653)
- Rhizopus delemar (strain RA 99-880 / ATCC MYA-4621 / FGSC 9543 / NRRL 43880) (Mucormycosis agent) (Rhizopus arrhizus var. delemar): RLT1 (I1C083)
- Ricinus communis (Castor bean): P06750, P02879
- Sambucus nigra (European elder): P33183, P93543, SNA-I (Q41358), SNA-If (O22415)
- Saponaria ocymoides (Rock soapwort): Q7M1L7
- Saponaria officinalis (Common soapwort) (Lychnis saponaria): SAP1 (P98185), SAP2 (P27559), SAP3 (P27560), SAP4 (P27561), SAP5 (Q41389), SAP6 (P20656), SAP7 (Q41391), SAP9 (Q7M1Z2)
- Shigella dysenteriae: stxA (Q9FBI2)
- Shigella dysenteriae serotype 1 (strain Sd197): stxA (Q32GM1)
- Shigella phage 7888 (Shigella sonnei bacteriophage 7888): stxA (Q779K4)
- Silene chalcedonica (Maltese-cross) (Lychnis chalcedonica): P85101
- Siraitia grosvenorii (Monk's fruit) (Momordica grosvenorii): P83323
- Suregada multiflora (False lime) (Gelonium multiflorum): P24475, GEL (P33186)
- Trichosanthes anguina (Snake gourd): TCA (P56626)
- Trichosanthes kirilowii (Chinese snake gourd) (Chinese cucumber): P23029, P16093, P24478, P09989
- Viscum album (European mistletoe): P81446, Q6H266, P82683, Q6ITZ3
- Zea mays (Maize): O6 (P10593), CRIP3 (P25891), CRIP9 (P25892), P28522
